MNXR172168: alcohol dehydrogenase (nicotinoprotein)

Reaction: formaldehyde (MNXM1364673) + N,N-dimethyl-4-nitrosoaniline (MNXM2697) = 4-(hydroxylamino)-N,N-dimethylaniline (MNXM2616) + methanol (MNXM729799)
Not balanced or not checked.
Compounds:
- formaldehyde (MNXM1364673; chebi:16842), CH2O, charge 0, SMILES [H]C([H])=O
- N,N-dimethyl-4-nitrosoaniline (MNXM2697; chebi:59990), C8H10N2O, charge 0, SMILES CN(C)C1=CC=C(N=O)C=C1
- 4-(hydroxylamino)-N,N-dimethylaniline (MNXM2616; chebi:59991), C8H12N2O, charge 0, SMILES CN(C)C1=CC=C(NO)C=C1
- methanol (MNXM729799; chebi:17790), CH4O, charge 0, SMILES [H]OC([H])([H])[H]
EC numbers: 1.1.99.36 (alcohol dehydrogenase (nicotinoprotein))

The same reaction in each source database:
- SABIO-RK 14278: Formaldehyde + N,N-Dimethyl-4-nitrosoaniline = Methanol + 4-(Hydroxylamino)-N,N-dimethylaniline
